MNXR130750: reaction in the MetaNetX namespace

Reaction: AVQSKPPSKRDPPKMH + TD = AVQSKPPSKRDPPKMHTD + H2O
Not balanced or not checked.
EC numbers: 3.4

The same reaction in each source database:
- SABIO-RK 11736: H2O + AVQSKPPSKRDPPKMHTD = TD + AVQSKPPSKRDPPKMH
